# PTS system glucose-specific EIICB component (ptsG, b1101, UniProt P69786); also called EIICB-Glc, EII-Glc, Glucose permease IIC component, PTS system glucose-specific EIIC component, Glucose-specific phosphotransferase enzyme IIB component, PTS system glucose-specific EIIB component

Organism: Escherichia coli K-12 MG1655
EC: 2.7.1.199
Location: Cell inner membrane; Multi-pass membrane protein
General function: Involved in protein-N(PI)-phosphohistidine-sugar phosphotransferase activity
Specific function: The phosphoenolpyruvate-dependent sugar phosphotransferase system (sugar PTS), a major carbohydrate active -transport system, catalyzes the phosphorylation of incoming sugar substrates concomitantly with their translocation across the cell membrane. This system is involved in glucose transport. This enzyme is also a chemoreceptor monitoring the environment for changes in sugar concentration

## Reactions
Protein EIIB N(pi)-phospho-L-histidine/cysteine + Sucrose => protein EIIB + sugar phosphate (PMID 22102590)
Protein N(pi)-phospho-L-histidine + Sugar <=> Protein histidine + Sugar phosphate (R03076)
Protein N(pi)-phospho-L-histidine + D-Glucose <=> Protein histidine + Glucose 6-phosphate
Glucosamine + HPr - phosphorylated => Glucosamine 6-phosphate + HPr
alpha-D-Glucose + HPr - phosphorylated => α-D-glucose 6-phosphate + HPr + Mannose 6-phosphate
Beta-D-Glucose + HPr - phosphorylated + b-D-Glucose => beta-D-Glucose 6-phosphate + HPr
D-Glucose + [PTS enzyme I]-Nπ-phospho-L-histidine => β-D-glucose 1-phosphate + [PTS enzyme I]-L-histidine

## Pathways
Amino sugar and nucleotide sugar metabolism II (PW000887); Amino sugar and nucleotide sugar metabolism III (PW000895); Galactose metabolism (PW000821); Starch and sucrose metabolism (PW000941); colanic acid building blocks biosynthesis (PW000951); galactose degradation/Leloir Pathway (PW000884); glycerol metabolism (PW000914); glycerol metabolism II (PW000915); glycerol metabolism III (sn-glycero-3-phosphoethanolamine) (PW000916); glycerol metabolism IV (glycerophosphoglycerol) (PW000917); glycerol metabolism V (glycerophosphoserine) (PW000918); glycolysis and pyruvate dehydrogenase (PW000785)

## Metabolites
alpha-D-Glucose; Alpha-D-glucose 6-phosphate; b-D-Glucose; beta-D-Glucose 6-phosphate; D-Glucose; Glucosamine 6-phosphate; Glucose 6-phosphate; Mannose 6-phosphate; N-Acetyl-D-glucosamine; N-Acetyl-D-Glucosamine 6-Phosphate; Phosphoenolpyruvic acid; Pyruvic acid; Sucrose; β-D-glucose 1-phosphate

## Gene Ontology
Component: cell part; integral to membrane; intrinsic to membrane; membrane; membrane part
Function: carbohydrate transmembrane transporter activity; cation transmembrane transporter activity; cation:sugar symporter activity; glucose transmembrane transporter activity; hexose transmembrane transporter activity; ion transmembrane transporter activity; monosaccharide transmembrane transporter activity; protein-N(PI)-phosphohistidine-sugar phosphotransferase activity; solute:cation symporter activity; substrate-specific transmembrane transporter activity; sugar transmembrane transporter activity; sugar:hydrogen symporter activity; transmembrane transporter activity; transporter activity
Process: carbohydrate transport; establishment of localization; glucose transport; hexose transport; monosaccharide transport; phosphoenolpyruvate-dependent sugar phosphotransferase system; transport

## References
PMID 9278503, PMID 15919996, PMID 8784182, PMID 3023349, PMID 9200688, PMID 8112346, PMID 16738553, PMID 8505292, PMID 16549791, PMID 8905232, PMID 15522088